Reaction: PMF [side 1] + glycerol 2-phosphate [side 1] = PMF [side 2] + glycerol 2-phosphate [side 2]
Mass and charge balanced. Transport between compartments.
Compounds:
- PMF (MNXM01; mnx:PMF), H, charge 1, SMILES [H+]
- glycerol 2-phosphate (MNXM2527; chebi:58083), C3H7O6P, charge -2, SMILES O=P([O-])([O-])OC(CO)CO

The same reaction in each source database:
- ModelSEED: H+ [outside] + Glycerol 2-phosphate [outside] = H+ [inside] + Glycerol 2-phosphate [inside]

Names: Glycerol 2-phosphate transport via proton symport

Source identifiers: ModelSEED rxn12610
MetaNetX MNXR137119
